Rnf4: innate immunity interactions
Curated in InnateDB. Organism: Mus musculus.

Complex of 291 interactors (physical association; G3bp1 rna, Mug1 rna, Sepsecs rna, Kif24 rna, Rtn3 rna, Tmem210 rna, Bpifb5 rna, Bcas1 rna, Mamld1 rna, 4933411K16Rik rna, Mfge8 rna, Tead3 rna, Cope rna, P4htm rna, Dnttip1 rna, Rab11fip2 rna, Dnajc10 rna, Src rna, Fbxo28 rna, Fstl4 rna, Mrpl15 rna, Zc3h10 rna, Mob3b rna, Mt4 rna, Bdkrb1 rna, Hmox1 rna, 6030452D12Rik rna, Ubr3 rna, Ikbke rna, Ctnna1 rna, Dcaf7 rna, Kndc1 rna, Camk1g rna, Dcaf5 rna, Hira rna, Ranbp2 rna, Kpnb1 rna, Mink1 rna, BC025446 rna, 1700019G17Rik rna, Ddx17 rna, Taar9 rna, Pgf rna, Mapk8ip2 rna, Rps2 rna, Slc25a4 rna, Chid1 rna, Slc25a1 rna, Pycrl rna, Tmprss3 rna, Gm6460 rna, Draxin rna, Tnxb rna, Fus rna, Rangap1 rna, Stk17b rna, Gtpbp6 rna, Fgfr4 rna, Miox rna, 2310061C15Rik rna, Tnrc6c rna, Nlrc5 rna, Epn1 rna, Dlst rna, Neu1 rna, Asb13 rna, Rere rna, Luc7l2 rna, Srsf1 rna, Ccnc rna, Ebf4 rna, Chd4 rna, Mknk2 rna, Hadh rna, Scarf2 rna, 2310036O22Rik rna, Acsf2 rna, Cxcr4 rna, Ddi2 rna, Mtch2 rna, Zfp692 rna, Ifngr2 rna, March6 rna, Rundc3a rna, Snhg3 rna, Kpna2 rna, Sox15 rna, BC005537 rna, Hdac10 rna, Pcsk7 rna, Npm3 rna, Pfkl rna, Gabarap rna, Serpina10 rna, Ddx51 rna, Sdk2 rna, Csnk1g2 rna, Pi4ka rna, Rnf115 rna, Sumo3 rna, Gnpat rna, Masp2 rna, Tbrg4 rna, Vamp2 rna, Sdf2l1 rna, Alg9 rna, Cth rna, Parvg rna, Tssk5 rna, Sh3rf1 rna, Zranb2 rna, Sec24c rna, Recql5 rna, Psmd6 rna, Parl rna, Rsl24d1 rna, Rnf5 rna, Mdn1 rna, Rab4b rna, Rexo1 rna, Thumpd3 rna, Atp13a2 rna, Pou2af1 rna, Timm23 rna, Chd3 rna, Tmbim6 rna, Ifrd2 rna, Srsf5 rna, Gnas rna, Smg5 rna, Hnrnpab rna, Mal rna, Pex19 rna, Srpr rna, Rnf4 rna, Olfr1163 rna, Traf2 rna, Bap1 rna, Aspa rna, Shisa5 rna, Acaca rna, Ddx50 rna, Olfr684 rna, Rbx1 rna, Coq6 rna, Dtnb rna, Eif4g1 rna, Morc2a rna, Opn5 rna, Anapc2 rna, Lrrc33 rna, Rabggtb rna, Pdia6 rna, Tcf3 rna, Glt8d1 rna, Wdr61 rna, Inhbb rna, Adnp2 rna, Ilf3 rna, Ubp1 rna, Ranbp3 rna, R3hdm1 rna, Mcm7 rna, Xrn2 rna, Hiat1 rna, Mcm4 rna, Pa2g4 rna, P2rx4 rna, Dand5 rna, Slc29a1 rna, Elovl1 rna, Ccna2 rna, Rbm38 rna, Dtymk rna, Appbp2 rna, ORF61 rna, Mef2d rna, Mkrn1 rna, Tkt rna, Ddx49 rna, Dgkz rna, Amy1 rna, Nat10 rna, Ankzf1 rna, Cabin1 rna, Ptp4a2 rna, Lactb2 rna, Pml rna, Imp3 rna, Polr2d rna, Bst2 rna, Emd rna, 2010204K13Rik rna, D4Wsu53e rna, Lrrc71 rna, Rcl1 rna, Arhgap23 rna, Ahcy rna, Bhlhe40 rna, Cyb5r1 rna, Bag3 rna, Ivns1abp rna, Lphn1 rna, Ak2 rna, Spcs3 rna, Tug1 rna, Nedd8 rna, B4galt1 rna, Pitpnm2 rna, 2410001C21Rik rna, Actc1 rna, Rasal1 rna, Rnf123 rna, TDPOZ1 rna, 1300001I01Rik rna, Xrcc6bp1 rna, Rer1 rna, Cyb5b rna, Pcnp rna, Stmn1 rna, Nup62 rna, Gna11 rna, Ncapd2 rna, Dpp7 rna, Vipas39 rna, Arfgap1 rna, Cd72 rna, Mll2 rna, Klhdc2 rna, Mll3 rna, Rmnd1 rna, 2810008D09Rik rna, Wdr77 rna, Slc35c2 rna, Tlk2 rna, Pdcd6 rna, Irf3 rna, Rgl2 rna, Rrnad1 rna, Clk1 rna, BC005624 rna, Zcchc17 rna, Fermt3 rna, Dync1li1 rna, Ing4 rna, Ace rna, Mettl22 rna, Tef rna, Dnaja3 rna, Pafah1b3 rna, Pdcd11 rna, Atp2a1 rna, Sall1 rna, Ctsa rna, Atg4d rna, Rbm6 rna, Slc25a12 rna, Psmb7 rna, Dctn2 rna, Ino80 rna, Chtop rna, Fbxl3 rna, Bmi1 rna, Csnk1d rna, Arl1 rna, Clcn4-2 rna, Tuba3a rna, Oxct1 rna, Trim25 rna, Tbc1d23 rna, Pnp rna, Mbtd1 rna, Trim11 rna, Akt3 rna, Kif1c rna, Prpsap1 rna, Smap2 rna, Larp1 rna, Olfr456 rna, Supt4h1 rna, Spata2 rna, Uhrf1bp1l rna, Sae1 rna). rna immunoprecipitation, B cell, spleen, PMID 23553835